Emerging Themes in PDZ Domain Signaling
PMC7185565

Candidate Homo sapiens genes, from OCR of the figure and alias matching: CASK, PICK1, DLG1, SHANK3, PATJ, TIAM1, GIPC1, LRP5, ROR2, DAAM1, CTNNB1, RHO
